# References for The Transmembrane Protein 79 (TMEM79) Family (TC 8.A.227)

Lei, J., R.U. Yoshimoto, T. Matsui, M. Amagai, M.A. Kido, and M. Tominaga. (2023). Involvement of skin TRPV3 in temperature detection regulated by TMEM79 in mice. Nat Commun 14: 4104.